A pathway in Mus musculus.

Steps of the pathway:
- Reactive Oxygen Species -> Stress-regulated MAP kinase (Mapk14, Mapk10)
- Reactive Oxygen Species -> Adaptive response
- Stress-regulated MAP kinase (Mapk14, Mapk10) -> Activation
- Activation -> TF activation (Sp1, NRF2B1 (Gabpb1), Nfkb1)
- Activation -> Immediate-early gene induction (Fos, Junb)
- TF activation (Sp1, NRF2B1 (Gabpb1), Nfkb1) -> Induction of antioxidant genes
- Immediate-early gene induction (Fos, Junb) -> TF activation (Sp1, NRF2B1 (Gabpb1), Nfkb1) (dashed line)
- Immediate-early gene induction (Fos, Junb) -> Induction of antioxidant genes (dashed line)
- Adaptive response -> Repression of ROS- producing systems
- Adaptive response -> Activation
- Repression of ROS- producing systems -> TF inhibition (Nfix)
- Repression of ROS- producing systems -> Inhibition of oxidases (Cyba, Maoa, Xdh)
- TF inhibition (Nfix) -> Cyp1a1

Also drawn, without a connecting line: (Ugt1a1, Gpx3, Nqo1, Hmox1, Gpx1); (Gstt2, Gsr, Sod3, Sod2, Mgst1, Sod1); (Txnrd2, Cat, Gclc, Mt1, Txnrd1, Txn2)

Gene products (29): Ugt1a1, Txnrd2, Fos, Cyba, Maoa, Sp1, Mapk14, Mapk10, Cyp1a1, Gstt2, Nfix, Cat, Gsr, Sod3, Gpx3, Xdh, Gclc, Mt1, Nqo1, Txnrd1, Sod2, Hmox1, Junb, Gabpb1, Gpx1, Nfkb1, Mgst1, Sod1, Txn2

This is the pathway: Oxidative stress response
Mus musculus pathway, WikiPathways WP412
Classified as: oxidative stress response pathway

Oxidative stress represents an imbalance between the production and manifestation of reactive oxygen species and a biological system's ability to readily detoxify the reactive intermediates or to repair the resulting damage. Disturbances in the normal redox state of tissues can cause toxic effects through the production of peroxides and free radicals that damage all components of the cell, including proteins, lipids, and DNA. Some reactive oxidative species can even act as messengers through a phenomenon called redox signaling.
In humans, oxidative stress is involved in many diseases. Examples include sickle cell disease,[1] atherosclerosis, Parkinson's disease, heart failure, myocardial infarction, Alzheimer's disease, schizophrenia, bipolar disorder, fragile X syndrome[2] and chronic fatigue syndrome, but short-term oxidative stress may also be important in prevention of aging by induction of a process named mitohormesis.[3] Reactive oxygen species can be beneficial, as they are used by the immune system as a way to attack and kill pathogens.
Source: Wikipedia

Diagram labels: repression
Notes on components:
- Cyba: Probe set ID: u18729